Reaction catalysed:
- Hydrolysis of (1->3)-linkages between alpha-L-fucose and N-acetylglucosamine residues in glycoproteins

This is EC 3.2.1.111, 1,3-alpha-L-fucosidase.
Other names: almond emulsin fucosidase I
Class: Hydrolases (EC 3.-.-.-) > Glycosylases (EC 3.2.-.-) > Glycosidases, i.e. enzymes hydrolyzing O- and S-glycosyl compounds (EC 3.2.1.-)
Comments:
- Not identical with EC 3.2.1.63.
